Pathway: L-valine biosynthesis
Organism: Pseudarthrobacter chlorophenolicus (strain ATCC 700700 / DSM 12829 / CIP 107037 / JCM 12360 / KCTC 9906 / NCIMB 13794 / A6) (Arthrobacter chlorophenolicus)

Class: Amino-acid biosynthesis

Sub-pathway: L-valine from pyruvate
Step 2 of 4: Ketol-acid reductoisomerase (NADP(+)), gene ilvC (Achl_2277), UniProt B8HAS8, EC 1.1.1.86
  (2R)-2,3-dihydroxy-3-methylbutanoate + NADP(+) = (2S)-2-acetolactate + NADPH + H(+) [RHEA:22068]
  (2R,3R)-2,3-dihydroxy-3-methylpentanoate + NADP(+) = (S)-2-ethyl-2-hydroxy-3-oxobutanoate + NADPH + H(+) [RHEA:13493]
  Cofactors: Mg(2+)
  Evidence for the pathway: by sequence model
